Organism: Mycoplasma mycoides subsp. mycoides SC (strain CCUG 32753 / NCTC 10114 / PG1)

Sub-pathway: D-glyceraldehyde 3-phosphate and acetaldehyde from 2-deoxy-alpha-D-ribose 1-phosphate
Step 2 of 2: Deoxyribose-phosphate aldolase, gene deoC (MSC_0828), UniProt Q6MSE7, EC 4.1.2.4
  2-deoxy-D-ribose 5-phosphate = D-glyceraldehyde 3-phosphate + acetaldehyde [RHEA:12821]
  Location: Cytoplasm
  Evidence for the pathway: by sequence model

Pathway: 2-deoxy-D-ribose 1-phosphate degradation (carbohydrate degradation) in Mycoplasma mycoides subsp. mycoides SC (strain CCUG 32753 / NCTC 10114 / PG1).
